# GABBR2
Organism: Homo sapiens

Complexes listed under this subunit:
GABBR2 x2, KCTD16 x10 [PDB; PDB:6m8r, PDB:6ocp]
GABBR2, KCTD16, KCTD8, KCTD12, GABBR1 [Cellinker]
GABBR2-HTR1A complex: GABBR2, HTR1A [CORUM, Compleat; PMID 11854302]
GABA-B receptor: GABBR2, GABBR1 [CORUM, ComplexPortal, PDB, SIGNOR; PMID 14755292, 9872316; PDB:4ms4, PDB:4mqf, PDB:6w2x, PDB:6uoa, PDB:4mr7, PDB:6uo9, PDB:4mrm, PDB:7ca3]